Summary of changes in expression levels of coral genes that are candidates for involvement in an algal-like pathway of DMSP synthesis
Transcriptomic analysis of the response of Acropora millepora to hypo-osmotic stress provides insights into DMSP biosynthesis by corals. Catalina Aguilar, et al. BMC Genomics. 2017;18:612. PMC5557254, F4

Summary of changes in expression levels of coral genes that are candidates for involvement in an algal-like pathway of DMSP synthesis. For each candidate gene, transcripts levels are indicated as a bar, the length of which indicates log2-fold change (as in the x axis) relative to control in (a) adult and (b) juvenile corals. Blue bars and red bars represent the expression levels of up-regulated and down-regulated genes, respectively. Values of candidate gene expression are in Table , and abbreviations are as in Fig. and Table

Candidate Homo sapiens genes, from OCR of the figure and alias matching: BHMT, AGTR1, ATM, SLC33A1, PGR-AS1, AGTR2, SERPINC1, ATXN3, COL4A5, SLC2A10
